iML1515: Cofactor and Prosthetic Group Biosynthesis (part 2 of 2)
Organism: Escherichia coli str. K-12 substr. MG1655
220 reactions and 184 genes.

reaction | equation | compartment | EC | gene rule | PMID
Molybdopterin synthase | Cyclic pyranopterin monophosphate + Copper + 2 MoaD Protein with thiocarboxylate -> 5 H+ + 2 MoaD Protein with carboxylate + Molybdopterin | cytosol | - | moaE [b0785] and moaD [b0784] | -
Molybdopterin synthase sulfurylase | ATP + H+ + MoaD Protein with carboxylate -> MoaD Protein with bound AMP + Diphosphate | cytosol | - | moeB [b0826] | -
Molybdopterin adenylyltransferase | ATP + H+ + Molybdopterin -> Adenylated molybdopterin + Diphosphate | cytosol | 2.7.7.75 | mog [b0009] | -
Bis-molybdenum cofactor synthase | Molybdenum cofactor + Adenylated molybdopterin -> AMP + Bis-molybdenum cofactor + Copper | cytosol | - | moeA [b0827] | -
Bis-molybdopterin guanine dinucleotide synthase (single GDP) | Bis-molybdenum cofactor + GTP + H+ -> Bis-molybdopterin mono-guanine dinucleotide + Diphosphate | cytosol | - | mobA [b3857] or (mobA [b3857] and mobB [b3856]) | -
Bis-molybdopterin guanine dinucleotide synthase | Bis-molybdopterin mono-guanine dinucleotide + GTP + H+ -> Bis-molybdopterin guanine dinucleotide + Diphosphate | cytosol | - | (mobA [b3857] and mobB [b3856]) or mobA [b3857] | -
Tungsten bispterin cofactor synthase | Adenylated molybdopterin + Tungsten binding cofactor -> AMP + Tungsten bispterin cofactor + Copper | cytosol | - | moeA [b0827] | -
Tungsten bispterin guanine dinucleotide synthase (single GDP) | Tungsten bispterin cofactor + GTP + H+ -> Tungsten bispterin cofactor mono-guanine dinucleotide + Diphosphate | cytosol | - | (mobA [b3857] and mobB [b3856]) or mobA [b3857] | -
Tungsten bispterin guanine dinucleotide synthase | Tungsten bispterin cofactor mono-guanine dinucleotide + GTP + H+ -> Tungsten bispterin cofactor guanine dinucleotide + Diphosphate | cytosol | - | (mobA [b3857] and mobB [b3856]) or mobA [b3857] | -
Tungsten pterin cofactor synthase | 2 H+ + Adenylated molybdopterin + Tungstate -> AMP + Copper + H2O + Tungsten binding cofactor | cytosol | - | moeA [b0827] | -
Molybdenum cofactor synthase | 2 H+ + Molybdate + Adenylated molybdopterin -> AMP + Copper + H2O + Molybdenum cofactor | cytosol | - | moeA [b0827] | -
Molybdopterin guanine dinucleotide synthase | GTP + H+ + Molybdenum cofactor -> Molybdopterin guanine dinucleotide + Diphosphate | cytosol | - | (mobA [b3857] and mobB [b3856]) or mobA [b3857] | -
Molybdopterin cytidine dinucleotide synthase | CTP + H+ + Molybdenum cofactor -> Molybdopterin cytosine dinucleotide + Diphosphate | cytosol | - | mocA [b2877] | -
2-succinyl-5-enolpyruvyl-6-hydroxy-3-cyclohexene-1-carboxylate synthase | 2-Oxoglutarate + H+ + Isochorismate -> 2-succinyl-5-enolpyruvyl-6-hydroxy-3-cyclohexene-1-carboxylate + CO2 | cytosol | 2.2.1.9 | menD [b2264] | -
2-succinyl-6-hydroxy-2,4-cyclohexadiene 1-carboxylate synthase | 2-succinyl-5-enolpyruvyl-6-hydroxy-3-cyclohexene-1-carboxylate -> 2-Succinyl-6-hydroxy-2,4-cyclohexadiene-1-carboxylate + Pyruvate | cytosol | 4.2.99.20 | menH [b2263] | -
O-succinylbenzoate-CoA synthase | 2-Succinyl-6-hydroxy-2,4-cyclohexadiene-1-carboxylate -> H2O + O-Succinylbenzoate | cytosol | 4.2.1.113 | menC [b2261] | -
O-succinylbenzoate-CoA ligase | ATP + Coenzyme A + O-Succinylbenzoate -> AMP + Diphosphate + O-Succinylbenzoyl-CoA | cytosol | 6.2.1.26 | menE [b2260] | -
1,4-dihydroxy-2-napthoyl-CoA synthase | H+ + O-Succinylbenzoyl-CoA -> 1,4-dihydroxy-2-napthoyl-CoA + H2O | cytosol | - | menB [b2262] | -
1,4-dihydroxy-2-napthoyl-CoA thioesterase | 1,4-dihydroxy-2-napthoyl-CoA + H2O -> Coenzyme A + 1,4-Dihydroxy-2-naphthoate + H+ | cytosol | - | menI [b1686] | -
Glutamyl-tRNA reductase | L-Glutamyl-tRNA(Glu) + H+ + Nicotinamide adenine dinucleotide phosphate - reduced -> L-Glutamate 1-semialdehyde + Nicotinamide adenine dinucleotide phosphate + TRNA (Glu) | cytosol | 1.2.1.70 | hemA [b1210] | -
Glutamate-1-semialdehyde aminotransferase | L-Glutamate 1-semialdehyde <-> 5-Amino-4-oxopentanoate | cytosol | 5.4.3.8 | hemL [b0154] | -
Porphobilinogen synthase | 2 5-Amino-4-oxopentanoate -> 2 H2O + H+ + Porphobilinogen | cytosol | 4.2.1.24 | hemB [b0369] | -
Hydroxymethylbilane synthase | H2O + 4 Porphobilinogen -> Hydroxymethylbilane + 4 Ammonium | cytosol | 2.5.1.61, 4.3.1.8 | hemC [b3805] | -
Uroporphyrinogen-III synthase | Hydroxymethylbilane -> H2O + Uroporphyrinogen III | cytosol | 4.2.1.75 | hemD [b3804] | -
Uroporphyrinogen decarboxylase (uroporphyrinogen III) | 4 H+ + Uroporphyrinogen III -> 4 CO2 + Coproporphyrinogen III | cytosol | 4.1.1.37 | hemE [b3997] | -
Coproporphyrinogen oxidase (O2 required) | Coproporphyrinogen III + 2 H+ + O2 -> 2 CO2 + 2 H2O + Protoporphyrinogen IX | cytosol | 1.3.3.3 | hemF [b2436] | -
Protoporphyrinogen oxidase (aerobic) | 1.5 O2 + Protoporphyrinogen IX -> 3 H2O + Protoporphyrin | cytosol | 1.3.3.4 | hemG [b3850] | -
Protoporphyrinogen oxidase (anaerobic) | 3 Fumarate + Protoporphyrinogen IX -> Protoporphyrin + 3 Succinate | cytosol | 1.3.3.4 | hemG [b3850] | -
Oxygen Independent coproporphyrinogen-III oxidase | 2 S-Adenosyl-L-methionine + Coproporphyrinogen III -> 2 CO2 + 2 5'-Deoxyadenosine + 2 L-Methionine + Protoporphyrinogen IX | cytosol | 1.3.98.3, 1.3.99.22 | hemN [b3867] | -
Uroporphyrinogen methyltransferase | 2 S-Adenosyl-L-methionine + Uroporphyrinogen III -> 2 S-Adenosyl-L-homocysteine + Dihydrosirohydrochlorin + H+ | cytosol | 2.1.1.107 | cysG [b3368] | -
Sirohydrochlorin dehydrogenase (NAD) | Dihydrosirohydrochlorin + Nicotinamide adenine dinucleotide -> H+ + Nicotinamide adenine dinucleotide - reduced + Sirohydrochlorin | cytosol | 1.3.1.76 | cysG [b3368] | -
Isochorismate synthase | Chorismate -> Isochorismate | cytosol | 5.4.4.2 | entC [b0593] | -
GTP cyclohydrolase II (25drapp) | GTP + 3 H2O -> 2,5-Diamino-6-(ribosylamino)-4-(3H)-pyrimidinone 5'-phosphate + Formate + 2 H+ + Diphosphate | cytosol | 3.5.4.25 | ribA [b1277] | -
Diaminohydroxyphosphoribosylaminopryrimidine deaminase (25drapp) | 2,5-Diamino-6-(ribosylamino)-4-(3H)-pyrimidinone 5'-phosphate + H2O + H+ -> 5-Amino-6-(5'-phosphoribosylamino)uracil + Ammonium | cytosol | 3.5.4.26 | ribD [b0414] | -
5-amino-6-(5-phosphoribosylamino)uracil reductase | 5-Amino-6-(5'-phosphoribosylamino)uracil + H+ + Nicotinamide adenine dinucleotide phosphate - reduced -> 5-Amino-6-(5'-phosphoribitylamino)uracil + Nicotinamide adenine dinucleotide phosphate | cytosol | 1.1.1.193 | ribD [b0414] | -
Pyrimidine phosphatase | 5-Amino-6-(5'-phosphoribitylamino)uracil + H2O -> 4-(1-D-Ribitylamino)-5-aminouracil + Phosphate | cytosol | 3.1.3.104, 3.1.3.- | ybjI [b0844] or yigB [b3812] | -
4-amino-4-deoxychorismate synthase | Chorismate + L-Glutamine -> 4-amino-4-deoxychorismate + L-Glutamate | cytosol | 2.6.1.85 | pabB [b1812] and pabA [b3360] | -
4-aminobenzoate synthase | 4-amino-4-deoxychorismate -> 4-Aminobenzoate + H+ + Pyruvate | cytosol | 4.1.3.38 | pabC [b1096] or ubiC [b4039] | -
Dihydropteroate synthase | 4-Aminobenzoate + 6-hydroxymethyl-dihydropterin pyrophosphate -> Dihydropteroate + Diphosphate | cytosol | 2.5.1.15 | folP [b3177] | -
Dihydrofolate synthase | ATP + Dihydropteroate + L-Glutamate -> ADP + 7,8-Dihydrofolate + H+ + Phosphate | cytosol | 6.3.2.12, 6.3.2.17 | folC [b2315] | -
Dihydrofolate reductase | 7,8-Dihydrofolate + H+ + Nicotinamide adenine dinucleotide phosphate - reduced <-> Nicotinamide adenine dinucleotide phosphate + 5,6,7,8-Tetrahydrofolate | cytosol | 1.5.1.3 | folM [b1606] or folA [b0048] | -
P-aminobenzoyl-glutamate hydrolase | 4-aminobenzoyl-glutamate + H2O <-> 4-Aminobenzoate + L-Glutamate | cytosol | - | abgB [b1337] and abgA [b1338] | -
O-Phospho-4-hydroxy-L-threonine:2-oxoglutarate aminotransferase | L-Glutamate + 2-Oxo-3-hydroxy-4-phosphobutanoate <-> 2-Oxoglutarate + O-Phospho-4-hydroxy-L-threonine | cytosol | 2.6.1.52 | serC [b0907] | -
Gamma-glutamylcysteine synthetase | ATP + L-Cysteine + L-Glutamate -> ADP + Gamma-L-Glutamyl-L-cysteine + H+ + Phosphate | cytosol | 6.3.2.2 | gshA [b2688] | -
Glutathione synthetase | ATP + Gamma-L-Glutamyl-L-cysteine + Glycine -> ADP + Reduced glutathione + H+ + Phosphate | cytosol | 6.3.2.3 | gshB [b2947] | -
FAD reductase | Flavin adenine dinucleotide oxidized + H+ + Nicotinamide adenine dinucleotide - reduced -> Flavin adenine dinucleotide reduced + Nicotinamide adenine dinucleotide | cytosol | 1.5.1.37, 1.5.1.36, 1.5.1.45 | fre [b3844] | -
GTP diphosphokinase | ATP + GTP -> AMP + Guanosine 3'-diphosphate 5'-triphosphate + H+ | cytosol | 2.7.6.5 | relA [b2784] | -
Guanosine-5'-triphosphate,3'-diphosphate diphosphatase | Guanosine 3'-diphosphate 5'-triphosphate + H2O -> H+ + Phosphate + Guanosine 3',5'-bis(diphosphate) | cytosol | 3.6.1.40, 3.6.1.11 | gpp [b3779] | -
Guanosine-3',5'-bis(diphosphate) 3'-diphosphatase | H2O + Guanosine 3',5'-bis(diphosphate) -> GDP + Diphosphate | cytosol | 3.1.7.2 | spoT [b3650] | -
Guanosine 3'-diphosphate 5'-triphosphate 3'-diphosphatase | Guanosine 3'-diphosphate 5'-triphosphate + H2O -> GTP + Diphosphate | cytosol | 3.1.7.2 | spoT [b3650] | -
NAD nucleosidase | H2O + Nicotinamide adenine dinucleotide -> ADPribose + H+ + Nicotinamide | cytosol | 3.5.1.-, 3.2.2.5, 3.2.2.6 | - | -
Hydroxyethylthiazole kinase | 4-Methyl-5-(2-hydroxyethyl)-thiazole + ATP -> 4-Methyl-5-(2-phosphoethyl)-thiazole + ADP + H+ | cytosol | 2.7.1.50 | thiM [b2104] | -
Acyl-carrier protein synthase | Apoprotein + Coenzyme A -> Acyl carrier protein + H+ + Adenosine 3',5'-bisphosphate | cytosol | 2.7.8.7 | acpS [b2563] or acpT [b3475] | -
Aspartate 1-decarboxylase | L-Aspartate + H+ -> Beta-Alanine + CO2 | cytosol | 4.1.1.15, 4.1.1.11 | panD [b0131] | -
Pantothenate synthase | Beta-Alanine + ATP + (R)-Pantoate -> AMP + H+ + (R)-Pantothenate + Diphosphate | cytosol | 6.3.2.1 | panC [b0133] | -
Pantothenate kinase | ATP + (R)-Pantothenate -> D-4'-Phosphopantothenate + ADP + H+ | cytosol | 2.7.1.33 | coaA [b3974] | -
Phosphopantothenate-cysteine ligase | D-4'-Phosphopantothenate + CTP + L-Cysteine -> N-((R)-4-Phosphopantothenoyl)-L-cysteine + CMP + H+ + Diphosphate | cytosol | 6.3.2.5 | dfp [b3639] | -
Phosphopantothenoylcysteine decarboxylase | N-((R)-4-Phosphopantothenoyl)-L-cysteine + H+ -> CO2 + Pantetheine 4'-phosphate | cytosol | 4.1.1.36 | dfp [b3639] | -
Pantetheine-phosphate adenylyltransferase | ATP + H+ + Pantetheine 4'-phosphate -> Dephospho-CoA + Diphosphate | cytosol | 2.7.7.3 | coaD [b3634] | -
Dephospho-CoA kinase | ATP + Dephospho-CoA -> ADP + Coenzyme A + H+ | cytosol | 2.7.1.24 | coaE [b0103] | -
Triphosphoribosyl-dephospho-CoA synthase | ATP + Dephospho-CoA -> 2'-(5''-triphosphoribosyl)-3'-dephospho-CoA + Adenine | cytosol | 2.4.2.52 | citG [b0613] | -
NAD synthase (nh3) | ATP + Deamino-NAD+ + Ammonium -> AMP + H+ + Nicotinamide adenine dinucleotide + Diphosphate | cytosol | 6.3.5.1, 6.3.1.5 | nadE [b1740] | -
1-Deoxy-D-xylulose kinase | ATP + 1-deoxy-D-xylulose -> ADP + 1-deoxy-D-xylulose 5-phosphate + H+ | cytosol | 2.7.1 | xylB [b3564] | -
3-methyl-2-oxobutanoate hydroxymethyltransferase | 3-Methyl-2-oxobutanoate + H2O + 5,10-Methylenetetrahydrofolate -> 2-Dehydropantoate + 5,6,7,8-Tetrahydrofolate | cytosol | 2.1.2.11 | panB [b0134] | -
2-dehydropantoate 2-reductase | 2-Dehydropantoate + H+ + Nicotinamide adenine dinucleotide phosphate - reduced -> Nicotinamide adenine dinucleotide phosphate + (R)-Pantoate | cytosol | 1.1.1.169 | panE [b0425] or ilvC [b3774] | -
Thiamine kinase | ATP + Thiamin -> ADP + H+ + Thiamin monophosphate | cytosol | 2.7.1.89 | thiK [b1106] | -
Chorismate pyruvate lyase | Chorismate -> 4-Hydroxybenzoate + Pyruvate | cytosol | 4.1.3.40 | ubiC [b4039] or pabC [b1096] | -
Biotin sulfoxide reductase | D-biotin d-sulfoxide + H+ + Nicotinamide adenine dinucleotide phosphate - reduced -> Biotin + H2O + Nicotinamide adenine dinucleotide phosphate | cytosol | 1.-.-.- | bisC [b3551] | -
Biotin sulfoxide reductase | D-biotin d-sulfoxide + H+ + Nicotinamide adenine dinucleotide - reduced -> Biotin + H2O + Nicotinamide adenine dinucleotide | cytosol | - | bisC [b3551] | -
GTP cyclohydrolase I | GTP + H2O -> 2-Amino-4-hydroxy-6-(erythro-1,2,3-trihydroxypropyl)dihydropteridine triphosphate + Formate + H+ | cytosol | 3.5.4.16 | folE [b2153] | -
Dihydroneopterin triphosphate pyrophosphatase | 2-Amino-4-hydroxy-6-(erythro-1,2,3-trihydroxypropyl)dihydropteridine triphosphate + H2O -> Dihydroneopterin monophosphate + H+ + Diphosphate | cytosol | 3.6.1.67 | nudB [b1865] or mutT [b0099] | -
Dihydroneopterin monophosphate dephosphorylase | Dihydroneopterin monophosphate + H2O -> Dihydroneopterin + Phosphate | cytosol | 3.6.1.- | - | -
Dihydroneopterin epimerase | Dihydroneopterin <-> Dihydromonapterin | cytosol | - | folB [b3058] | -
Dihydromonapterin reductase | Dihydromonapterin + H+ + Nicotinamide adenine dinucleotide phosphate - reduced -> Nicotinamide adenine dinucleotide phosphate + Tetrahydromonapterin | cytosol | - | folM [b1606] | -
Dihydroneopterin aldolase reversible | Dihydroneopterin <-> 6-hydroxymethyl dihydropterin + Glycolaldehyde | cytosol | 4.1.2.25 | folB [b3058] | -
6-hydroxymethyl-dihydropterin pyrophosphokinase | 6-hydroxymethyl dihydropterin + ATP -> 6-hydroxymethyl-dihydropterin pyrophosphate + AMP + H+ | cytosol | 2.7.6.3 | folK [b0142] | -
Dihydroneopterin triphosphate 2'-epimerase | 2-Amino-4-hydroxy-6-(erythro-1,2,3-trihydroxypropyl)dihydropteridine triphosphate <-> Dihydromonapterin-triphosphate | cytosol | 5.1.99. | folX [b2303] | -
6-carboxy-5,6,7,8-tetrahydropterin synthase | 2-Amino-4-hydroxy-6-(erythro-1,2,3-trihydroxypropyl)dihydropteridine triphosphate + H2O -> Acetaldehyde + 6-carboxy-5,6,7,8-tetrahydropterin + H+ + Inorganic triphosphate | cytosol | 4.1.2.50 | queD [b2765] | -
7-deaza-7-carboxyguanine synthase | 6-carboxy-5,6,7,8-tetrahydropterin + H+ -> 7-deaza-7-carboxyguanine + Ammonium | cytosol | 4.3.99.3 | - | -
7-cyano-7-carbaguanine synthase | ATP + 7-deaza-7-carboxyguanine + Ammonium -> ADP + H2O + H+ + Phosphate + 7-cyano-7-carbaguanine | cytosol | 6.3.4.20 | queC [b0444] | -
7-cyano-7-deazaguanine reductase | 3 H+ + 2 Nicotinamide adenine dinucleotide phosphate - reduced + 7-cyano-7-carbaguanine -> 2 Nicotinamide adenine dinucleotide phosphate + 7-aminomethyl-7-deazaguanine | cytosol | 1.7.1.13 | queF [b2794] | -
L-aspartate oxidase | L-Aspartate + Ubiquinone-8 -> H+ + Iminoaspartate + Ubiquinol-8 | cytosol | - | nadB [b2574] | -
Quinolinate synthase | Dihydroxyacetone phosphate + Iminoaspartate -> 2 H2O + Phosphate + Quinolinate | cytosol | 2.5.1.72 | nadA [b0750] | -
Nicotinate-nucleotide diphosphorylase (carboxylating) | 2 H+ + 5-Phospho-alpha-D-ribose 1-diphosphate + Quinolinate -> CO2 + Nicotinate D-ribonucleotide + Diphosphate | cytosol | 2.4.2.19 | nadC [b0109] | -
L-aspartate oxidase | L-Aspartate + Fumarate -> H+ + Iminoaspartate + Succinate | cytosol | 1.5.99 | nadB [b2574] | -
L-aspartate oxidase | L-Aspartate + Menaquinone 8 -> H+ + Iminoaspartate + Menaquinol 8 | cytosol | - | nadB [b2574] | -
L-aspartate oxidase | L-Aspartate + O2 -> Hydrogen peroxide + H+ + Iminoaspartate | cytosol | 1.4.3.16 | nadB [b2574] | -
2,3-dihydroxybenzoylserine hydrolase | 2,3-dihydroxybenzoylserine + H2O -> 2,3-Dihydroxybenzoate + L-Serine | cytosol | - | - | -
(L-seryl)adenylate synthase | ATP + H+ + L-Serine <-> Diphosphate + L-seryl-AMP | cytosol | - | entF [b0586] | -
GDP diphosphokinase | ATP + GDP -> AMP + H+ + Guanosine 3',5'-bis(diphosphate) | cytosol | 2.7.6.5 | relA [b2784] or spoT [b3650] | -
NADP phosphatase | H2O + Nicotinamide adenine dinucleotide phosphate -> Nicotinamide adenine dinucleotide + Phosphate | cytosol | 3.1.3.2, 3.1.3.-, 3.1.3.1 | - | -
Erythrose 4-phosphate dehydrogenase | D-Erythrose 4-phosphate + H2O + Nicotinamide adenine dinucleotide <-> 4-Phospho-D-erythronate + 2 H+ + Nicotinamide adenine dinucleotide - reduced | cytosol | 1.2.1.72 | epd [b2927] or gapA [b1779] | -
Erythronate 4-phosphate (4per) dehydrogenase | 4-Phospho-D-erythronate + Nicotinamide adenine dinucleotide <-> H+ + Nicotinamide adenine dinucleotide - reduced + 2-Oxo-3-hydroxy-4-phosphobutanoate | cytosol | 1.1.1.290 | pdxB [b2320] | -
4-amino-2-methyl-5-phosphomethylpyrimidine synthetase | 5-amino-1-(5-phospho-D-ribosyl)imidazole + H2O + Nicotinamide adenine dinucleotide -> 4-Amino-2-methyl-5-phosphomethylpyrimidine + 2 Formate + 3 H+ + Nicotinamide adenine dinucleotide - reduced | cytosol | - | thiC [b3994] | -
FAD reductase | Flavin adenine dinucleotide oxidized + H+ + Nicotinamide adenine dinucleotide phosphate - reduced -> Flavin adenine dinucleotide reduced + Nicotinamide adenine dinucleotide phosphate | cytosol | 1.5.1.45, 1.5.1.30 | cysJ [b2764] and cysI [b2763] | -
Glutathione hydralase (periplasmic) | Reduced glutathione + H2O -> Cys Gly + L-Glutamate | periplasm | 3.4.19.13 | ggt [b3447] | -
Malonyl-CoA methyltransferase | S-Adenosyl-L-methionine + Malonyl CoA -> S-Adenosyl-L-homocysteine + Malonyl-CoA methyl ester | cytosol | - | bioC [b0777] | -
3-Oxo-glutaryl-[ACP] methyl ester synthase | H+ + Malonyl-[acyl-carrier protein] + Malonyl-CoA methyl ester -> CO2 + Coenzyme A + 3-Oxo-glutaryl-[acyl-carrier protein] methyl ester | cytosol | - | fabH [b1091] | -
3-Oxo-glutaryl-[ACP] methyl ester reductase | H+ + Nicotinamide adenine dinucleotide phosphate - reduced + 3-Oxo-glutaryl-[acyl-carrier protein] methyl ester -> 3-Hydroxyglutaryl-[acyl-carrier protein] methyl ester + Nicotinamide adenine dinucleotide phosphate | cytosol | - | fabG [b1093] | -
3-Oxo-glutaryl-[ACP] methyl ester dehydratase | 3-Hydroxyglutaryl-[acyl-carrier protein] methyl ester -> Enoylglutaryl-[acyl-carrier protein] methyl ester + H2O | cytosol | 4.2.1.59 | fabZ [b0180] | -
Enoylglutaryl-[ACP] methyl ester reductase | Enoylglutaryl-[acyl-carrier protein] methyl ester + H+ + Nicotinamide adenine dinucleotide phosphate - reduced -> Glutaryl-[acyl-carrier protein] methyl ester + Nicotinamide adenine dinucleotide phosphate | cytosol | 1.3.1.10 | fabI [b1288] | -
3-Oxo-pimeloyl-[ACP] methyl ester synthase | Glutaryl-[acyl-carrier protein] methyl ester + H+ + Malonyl-[acyl-carrier protein] -> Acyl carrier protein + CO2 + 3-Oxo-pimeloyl-[acyl-carrier protein] methyl ester | cytosol | - | fabB [b2323] | -
3-Oxo-pimeloyl-[ACP] methyl ester reductase | H+ + Nicotinamide adenine dinucleotide phosphate - reduced + 3-Oxo-pimeloyl-[acyl-carrier protein] methyl ester -> 3-Hydroxypimeloyl-[acyl-carrier protein] methyl ester + Nicotinamide adenine dinucleotide phosphate | cytosol | - | fabG [b1093] | -
3-Oxo-pimeloyl-[ACP] methyl ester dehydratase | 3-Hydroxypimeloyl-[acyl-carrier protein] methyl ester -> Enoylpimeloyl-[acyl-carrier protein] methyl ester + H2O | cytosol | 4.2.1.59 | fabZ [b0180] | -
Enoylpimeloyl-[ACP] methyl ester reductase | Enoylpimeloyl-[acyl-carrier protein] methyl ester + H+ + Nicotinamide adenine dinucleotide phosphate - reduced -> Nicotinamide adenine dinucleotide phosphate + Pimeloyl-[acyl-carrier protein] methyl ester | cytosol | 1.3.1.10 | fabI [b1288] | -
Pimeloyl-[ACP] methyl ester esterase | H2O + Pimeloyl-[acyl-carrier protein] methyl ester -> Methanol + Pimeloyl-[acyl-carrier protein] | cytosol | 3.1.1.85 | bioH [b3412] | -
Cyclic pyranopterin monophosphate synthase | GTP + H2O -> Cyclic pyranopterin monophosphate + Diphosphate | cytosol | 4.1.99.18 | moaC [b0783] and moaA [b0781] | -
Lipoyl(octanoyl) transferase | H+ + Octanoyl-ACP (n-C8:0ACP) -> Acyl carrier protein + Octanoate (protein bound) | cytosol | - | lipB [b0630] | -
Lipoate-ATP adenylate transferase | ATP + Lipoate -> Lipoyl-AMP + Diphosphate | cytosol | 6.3.1.20, 2.7.7.63 | lplA [b4386] | -
Lipoyl-adenylate protein ligase | Lipoyl-AMP -> AMP + Lipoate (protein bound) | cytosol | - | lplA [b4386] | -
Tyrosine lyase | S-Adenosyl-L-methionine + Nicotinamide adenine dinucleotide phosphate - reduced + L-Tyrosine -> P-Cresol + 5'-Deoxyadenosine + Dehydroglycine + H+ + L-Methionine + Nicotinamide adenine dinucleotide phosphate | cytosol | 4.1.99.19 | thiG [b3991] | -
Carboxy-S-adenosyl-L-methionine synthase | S-Adenosyl-L-methionine + Prephenate -> Carboxy-S-adenosyl-L-methionine + H2O + Phenylpyruvate | cytosol | - | cmoA [b1870] | -
Acid phosphatase (FMN) | FMN + H2O -> Phosphate + Riboflavin | periplasm | - | phoA [b0383] | -
Octanoate non-lipoylated apo domain ligase | ATP + H+ + Octanoate (n-C8:0) -> AMP + Octanoate (protein bound) + Diphosphate | cytosol | - | lplA [b4386] | -